Organism: Arabidopsis thaliana
Source: AraCyc PMN 17

Steps:
1. GDP-α-D-glucose => GDP-α-D-mannose (EC 5.1.3)
   no enzyme is linked to this step in the database
2. GDP-α-D-mannose => GDP-β-L-galactose (EC 5.1.3.18)
   no enzyme is linked to this step in the database
3. GDP-β-L-galactose + α-D-glucopyranose 1-phosphate => β-L-galactose 1-phosphate + GDP-α-D-glucose (EC 2.7.7.69)
   enzyme: GDP-L-galactose:hexose-1-phosphate guanylyltransferase, encoded by VTC2 (AT4G26850); evidence: PMID 17877701. Note: Two genes, VTC2 and VTC5, in the Arabidopsis genome encode the GDP-L-galactose phosphorylase enzyme for ascorbate biosynthesis. VTC5 is generally expressed at a 100- to 1000-fold lower level than VTC2. VTC5 knockout mutants retain 80% of the wild-type ascorbate level suggesting VTC2 is the major isozyme. Double mutants of VTC2 VTC5 show growth arrest upon germination indicating that both enzymes are necessary for ascorbate biosynthesis.

Genes (2): VTC2, GME

The pathway described above is: extended VTC2 cycle

Identifier: PWY4FS-13
Pathway class: Sugar Derivative Degradation
Linked pathways: β-L-galactose 1-phosphate -> L-ascorbate biosynthesis I (plants, L-galactose pathway)
References: PMID 17485667, 17950389, 17877701

Summary:
Supporting evidence for this pathway in Arabidopsis thaliana col: Enzyme(s) that catalyzes one or more of the key reactions in this pathway were predicted in Arabidopsis thaliana col. Summary from MetaCyc: The product of the VTC2 gene (named for Vitamin C defficiency) has been originally classified as GDP-L-galactose phosphorylase. However, the term was misleading for several reasons. First, the enzyme can accept GDP-α-D-glucose just as efficiently as GDP-β-L-galactose. Secondly, multiple sugar 1-phosphates, such as α-D-mannose 1-phosphate, α-D-glucopyranose 1-phosphate, and α-D-galactose 1-phosphate, are actually better guanylyl acceptors than phosphate. Thus the enzyme is better described as EC 2.7.7.69 [PMID 17485667, 17877701]. When acting on GDP-β-L-galactose, the enzyme's activity leads to formation of β-L-galactose 1-phosphate, which is intermediate in the main L-ascorbate biosynthesis pathway in plants (see L-ascorbate biosynthesis I (plants, L-galactose pathway)). The gualylyltransferase activity allows the enzyme to utilize α-D-glucopyranose 1-phosphate and α-D-mannose 1-phosphate as phosphate sources. L-ascorbate biosynthesis usually starts with GDP-α-D-mannose, which can be produced from D-glucopyranose 6-phosphate in several steps as described in GDP-mannose biosynthesis. However, due to the VTC2 enzyme β-L-galactose 1-phosphate can be formed in different ways using the so called VTC2 cycle and extended VTC2 cycle, bypassing the need for GDP-α-D-mannose production from D-glucopyranose 6-phosphate. The importance of VTC2 is clear since Arabidopsis double mutants of VTC2/VTC5 are seedling lethal (they can be rescued by supplementation with L-galactose; VTC5 is a minor form of the enzyme with similar activity but considerably lower expression) [PMID 17877701]. The VTC2 cycle incorporates two enzymes - EC 2.7.7.69 (VTC2) and EC 5.1.3.18 (GME). GME can restore GDP-β-L-galactose from GDP-α-D-mannose, thus enabling VTC2 to continue to produce β-L-galactose 1-phosphate [PMID 17485667]. The extended VTC2 cycle takes into account the activity of VTC2 with the very abundant α-D-glucopyranose 1-phosphate (derived from photosynthesis) as the guanylyl acceptor, driving production of β-L-galactose 1-phosphate and thus L-ascorbate production. The product of such a reaction, GDP-α-D-glucose, strongly inhibits EC 5.1.3.18. Thus the authors speculated that another enzyme, a putative GDP-D-mannose 2"-epimerase, catalyzes its conversion to GDP-α-D-mannose. The conversion of the "toxic" GDP-α-D-glucose by the extended VTC2 cycle makes the extended pathway more favorable than the original VTC2 cycle (reviewed in [PMID 17950389]).
